EC 2.4.1.191: luteolin-7-O-diglucuronide 4'-O-glucuronosyltransferase

Reaction catalysed:
- luteolin 7-O-[(beta-D-glucuronosyl)-(1->2)-(beta-D-glucuronide)] + UDP-alpha-D-glucuronate = luteolin 7-O-[(beta-D-glucuronosyl)-(1->2)-(beta-D-glucuronide)] 4'-O-beta-D-glucuronide + UDP + H(+)
Comments:
- The enzyme participates in the biosynthesis of luteolin triglucuronide, the major flavone found in the photosynthetically-active mesophyll of the primary leaves of Secale cereale (rye).
Class: Transferases (EC 2.-.-.-) > Glycosyltransferases (EC 2.4.-.-) > Hexosyltransferases (EC 2.4.1.-)
Rhea reactions: luteolin 7-O-[(beta-D-glucuronosyl)-(1->2)-(beta-D-glucuronide)] + UDP-alpha-D-glucuronate = luteolin 7-O-[(beta-D-glucuronosyl)-(1->2)-(beta-D-glucuronide)] 4'-O-beta-D-glucuronide + UDP + H(+) (RHEA:22116)
